One subsystem of iRhto1108C (BioModels MODEL2408140001), a genome-scale metabolic model of an unnamed organism: 3 reactions and 3 genes.
The model assigns no subsystems; reactions are grouped by the KEGG pathway of their KEGG reaction, so a group may be only a fragment of its pathway.

1. Benzene-1,2,4-triol:oxygen 1,2-oxidoreductase (decyclizing)
   Hydroxyquinol + oxygen -> Maleylacetate + 2 H+  (cytoplasm)
   Genes: rt3938
   KEGG R03891

2. 4-carboxymethylenebut-2-en-4-olide lactonohydrolase, EC 3.1.1.45
   cis-4-carboxymethylenebut-2-en-4-olide + H2O -> Maleylacetate + H+  (cytoplasm)
   Genes: rt4023 or rt6386
   KEGG R03893

3. 4-carboxymethylenebut-2-en-4-olide lactonohydrolase, EC 3.1.1.45
   trans-4-carboxymethylenebut-2-en-4-olide + H2O -> Maleylacetate + H+  (cytoplasm)
   Genes: rt4023 or rt6386
   KEGG R06838

Genes: rt3938, rt4023, rt6386

Subsystem: Chlorocyclohexane and chlorobenzene degradation